Reaction: Sedoheptulose 7-phosphate + 3-Hydroxypyruvate <-> D-Fructose 6-phosphate + D-Erythrose (SABIO-RK)
MetaNetX Reaction: MNXR129797

Escherichia coli: transketolase (EC 2.2.1.1), tktA (P27302). Source: Transketolase A of Escherichia coli K12. Purification and properties of the enzyme from recombinant strains (PMID 7607225).
  Sedoheptulose 7-phosphate + 3-Hydroxypyruvate => D-Fructose 6-phosphate + D-Erythrose; rate law Michaelis-Menten; recombinant; pH 8.5, 30 °C; Km(3-Hydroxypyruvate) 0.018 M, Vmax 0.001 katal g^-1